# POLR2J3
Organism: Homo sapiens
Identifier: Q9H1A7
Protein name: DNA-directed RNA polymerase II subunit RPB11-b2

Regulation collected from pathway and interaction resources:
1. AR (Androgen receptor) regulates transcription of POLR2J3 [HTRIdb; PMID 20610535]

Intercellular roles and location: intracellular